iSbBS512_1146: Glycine and Serine Metabolism
Organism: Shigella boydii CDC 3083-94
14 reactions and 14 genes.

1. D-serine dehydrogenase (DSERDHr)
   NADP+ + D-Serine ⇌ 2-Aminomalonate semialdehyde + H+ + NADPH  (cytosol)
   Genes: SbBS512_E1701
   Rhea 30107, 30109; MetaNetX MNXR97797

2. L-serine dehydrogenase (LSERDHr), EC 1.1.1.276
   NADP+ + L-Serine ⇌ 2-Aminomalonate semialdehyde + H+ + NADPH  (cytosol)
   Genes: SbBS512_E1701
   Rhea 21596, 21599; KEGG R06126; MetaNetX MNXR101242

3. Glycerate kinase (GLYCK2), EC 2.7.1.31, 2.7.1.165
   ATP + (R)-Glycerate → D-Glycerate 2-phosphate + ADP + H+  (cytosol)
   Genes: garK [SbBS512_E3234]
   Rhea 27380, 27378; KEGG R08572; MetaNetX MNXR100329

4. N-methyltryptophan oxidase (MTRPOX), EC 1.5.3.2
   N-Methyltryptophan + H2O + O2 → Formaldehyde + Hydrogen peroxide + L-Tryptophan  (cytosol)
   Genes: solA [SbBS512_E2268]
   Rhea 28009, 28008; MetaNetX MNXR101761

5. Phosphoglycerate dehydrogenase (PGCD), EC 1.1.1.95
   3-Phospho-D-glycerate + NAD+ → 3-Phosphohydroxypyruvate + H+ + NADH  (cytosol)
   Genes: serA [SbBS512_E3333]
   Rhea 12644, 12643; KEGG R01513; MetaNetX MNXR102527

6. Phosphoserine transaminase (PSERT), EC 2.6.1.52
   3-Phosphohydroxypyruvate + L-Glutamate → 2-Oxoglutarate + O-Phospho-L-serine  (cytosol)
   Genes: serC [SbBS512_E2421]
   Rhea 14331, 14329; KEGG R04173; MetaNetX MNXR103225

7. Phosphoserine phosphatase (L-serine) (PSP_L), EC 3.1.3.3
   H2O + O-Phospho-L-serine → Phosphate + L-Serine  (cytosol)
   Genes: serB [SbBS512_E4935]
   Rhea 21208, 21211; KEGG R00582; MetaNetX MNXR103260

8. Glycine hydroxymethyltransferase, reversible (GHMT2r), EC 2.1.2.1
   L-Serine + 5,6,7,8-Tetrahydrofolate ⇌ Glycine + H2O + 5,10-Methylenetetrahydrofolate  (cytosol)
   Genes: glyA [SbBS512_E2916]
   Rhea 15481, 15483; KEGG R00945; MetaNetX MNXR100142

9. Glycine C-acetyltransferase (GLYAT), EC 2.3.1.29, 2.3.1.37
   Acetyl-CoA + Glycine ⇌ L-2-Amino-3-oxobutanoate + CoA  (cytosol)
   Genes: kbl [SbBS512_E4045]
   Rhea 20736, 20737; KEGG R00371; MetaNetX MNXR100313

10. L-serine deaminase (SERD_L), EC 4.3.1.15, 4.3.1.19, 4.3.1.17
   L-Serine → Ammonium + Pyruvate  (cytosol)
   Genes: sdaB [SbBS512_E3075] or sdaA [SbBS512_E2075] or sdaA [SbBS512_E2075] or tnaA [SbBS512_E4214]
   Rhea 19170, 19169; KEGG R00220, R00223; MetaNetX MNXR104339

11. Phospho-L-serine phosphatase (periplasmic) (PSP_Lpp), EC 3.1.3.3
   H2O + O-Phospho-L-serine → Phosphate + L-Serine  (periplasm)
   Genes: aphA [SbBS512_E4569]
   Rhea 21208, 21211; KEGG R00582; MetaNetX MNXR103260

12. Sarcosine oxidase (SARCOX), EC 1.5.3.1
   H2O + O2 + Sarcosine → Formaldehyde + Glycine + Hydrogen peroxide  (cytosol)
   Genes: solA [SbBS512_E2268]
   Rhea 13315, 13314; KEGG R00610; MetaNetX MNXR104272

13. D-serine deaminase (SERD_D), EC 4.3.1.18
   D-Serine → Ammonium + Pyruvate  (cytosol)
   Genes: dsdA [SbBS512_E2735]
   Rhea 13980, 13979; KEGG R00221; MetaNetX MNXR104338

14. L-threonine dehydrogenase (THRD), EC 1.1.1.103
   NAD+ + L-Threonine → L-2-Amino-3-oxobutanoate + H+ + NADH  (cytosol)
   Genes: tdh [SbBS512_E4044]
   Rhea 13161, 13164; KEGG R01465; MetaNetX MNXR103402

Genes: SbBS512_E1701, glyA, kbl, garK, solA, serA, serC, serB, aphA, dsdA, sdaB, sdaA, tnaA, tdh